Organism: Streptococcus pyogenes serotype M18 (strain MGAS8232)

Sub-pathway: (S)-lactate from pyruvate
Step 1 of 1: L-lactate dehydrogenase, gene ldh (spyM18_1111), UniProt P65261, EC 1.1.1.27
  (S)-lactate + NAD(+) = pyruvate + NADH + H(+) [RHEA:23444]
  Regulation: Allosterically activated by fructose 1,6-bisphosphate (FBP).
  Location: Cytoplasm
  Evidence for the pathway: by sequence model

Pathway: pyruvate fermentation to lactate (fermentation) in Streptococcus pyogenes serotype M18 (strain MGAS8232).
